# MRI1
Organism: Homo sapiens
Identifier: Q9BV20
Protein name: Methylthioribose-1-phosphate isomerase

Regulation collected from pathway and interaction resources:
- MYC (Myc proto-oncogene protein) activates MRI1 [SPIKE; PMID 17093053]
- Binding partners, no direction known: ATF7IP [HPRD, SPIKE; PMID 15231748]; MRI1 [HINT, HPRD, HuRI, InnateDB, IntAct; PMID 23859498, 16189514, 19447967, 25416956, 32296183]

Intercellular roles and location: intracellular, transmembrane